MNXR204288: reaction in the MetaNetX namespace

Reaction: UDP (MNXM1102128) + N-acetyl-beta-D-glucosamine 6-phosphate (MNXM1364174) = UDP-N-acetyl-alpha-D-glucosamine (MNXM1104529) + alpha-D-galactose 1-phosphate (MNXM1364213)
Not balanced or not checked.
Compounds:
- UDP (MNXM1102128; chebi:58223), C9H11N2O12P2, charge -3, SMILES O=C1C=CN([C@@H]2O[C@H](COP(=O)([O-])OP(=O)([O-])[O-])[C@@H](O)[C@H]2O)C(=O)N1
- N-acetyl-beta-D-glucosamine 6-phosphate (MNXM1364174; chebi:58826), C8H14NO9P, charge -2, SMILES CC(=O)N[C@@H]1[C@@H](O)[C@H](O)[C@@H](COP(=O)([O-])[O-])O[C@H]1O
- UDP-N-acetyl-alpha-D-glucosamine (MNXM1104529; chebi:57705), C17H25N3O17P2, charge -2, SMILES CC(=O)N[C@H]1[C@@H](OP(=O)([O-])OP(=O)([O-])OC[C@H]2O[C@@H](N3C=CC(=O)NC3=O)[C@H](O)[C@@H]2O)O[C@H](CO)[C@@H](O)[C@@H]1O
- alpha-D-galactose 1-phosphate (MNXM1364213; chebi:58336), C6H11O9P, charge -2, SMILES O=P([O-])([O-])O[C@H]1O[C@H](CO)[C@H](O)[C@H](O)[C@H]1O

The same reaction in each source database:
- VMH B3GNT12g: UDP-N-acetyl-alpha-D-glucosamine(2-) + i-antigen => h + UDP + nLc7Cer
- VMH HMR_0891: UDP-N-acetyl-alpha-D-glucosamine(2-) + i-antigen => h + UDP + nLc7Cer
